(2E,6E,10E,14E)-geranylfarnesyl diphosphate = fusoxypene A + diphosphate
Rhea reaction RHEA:71979

Left side:
- (2E,6E,10E,14E)-geranylfarnesyl diphosphate [all-trans-pentaprenyl diphosphate(3−)]: CHEBI:57907; formula C25H41O7P2, charge -3; SMILES CC(C)=CCC/C(C)=C/CC/C(C)=C/CC/C(C)=C/CC/C(C)=C/COP(=O)([O-])OP(=O)([O-])[O-]
Right side:
- fusoxypene A: CHEBI:191385; formula C25H40, charge 0; SMILES CC(C)[C@@H]1CC[C@@]2(C)CC3=C(C[C@H]12)[C@]1(C)[C@H]2CC[C@@H](C)[C@]21CC[C@H]3C
- diphosphate [diphosphate(3−)]: CHEBI:33019; formula HO7P2, charge -3; SMILES O=P([O-])([O-])OP(=O)([O-])O
Reaction SMILES (left to right): CC(C)=CCC/C(C)=C/CC/C(C)=C/CC/C(C)=C/CC/C(C)=C/COP(=O)([O-])OP(=O)([O-])[O-]>>[H][C@]12CC[C@@H](C)[C@]13CC[C@@H](C)C1=C(C[C@]4([H])[C@H](C(C)C)CC[C@@]4(C)C1)[C@]23C.O=P([O-])([O-])OP(=O)([O-])O
Status: approved, chemically balanced.

Enzymes curated in Swiss-Prot (1 proteins, 1 organisms):
- Fusarium oxysporum (Fusarium vascular wilt): Fusoxypene synthase (P9WER6; physiological direction left-to-right; experimental; PMID:34085529)

Literature: PMID:34085529
